EC 1.3.99.11: dihydroorotate dehydrogenase (BRENDA)
Class: Oxidoreductases > Acting on the CH-CH group of donors > With unknown physiological acceptors
transferred to EC 1.3.5.2

kcat:
- 2.1 s-1 for L-dihydroorotate; Candida albicans [Zameitat 2006]

kcat (1/s):
- 6.15 2,3-dimethoxy-5-methyl-6-(3-methyl-2-butenyl)-1,4-benzoquinone at saturating concentration of dihydroorotate; Plasmodium falciparum [Hurt 2006]

References:
[Hurt 2006] Hurt, D.E.; Widom, J.; Clardy, J. Structure of Plasmodium falciparum dihydroorotate dehydrogenase with a bound inhibitor (2006), Acta Crystallogr. Sect. D, 62, 312-323.
[Zameitat 2006] Zameitat, E.; Gojkovic, Z.; Knecht, W.; Piskur, J.; Loeffler, M. Biochemical characterization of recombinant dihydroorotate dehydrogenase from the opportunistic pathogenic yeast Candida albicans (2006), FEBS J., 273, 3183-3191.